gentamicin C2a (cpd24221) in ModelSEED biochemistry

formula C20H46N5O7, charge 5, mass 463.0; SMILES C[NH2+][C@@H]1[C@@H](O)[C@@H](O[C@@H]2[C@@H](O)[C@H](O[C@H]3O[C@H]([C@H](C)[NH3+])CC[C@H]3[NH3+])[C@@H]([NH3+])C[C@H]2[NH3+])OC[C@]1(C)O; InChIKey XUFIWSHGXVLULG-BSBKYKEKSA-S

Synonyms: gentamycin C2a

MetaCyc CPD-14212

Formed in:
- H2O [inside] + ATP [inside] + gentamicin C2a [inside] => ADP [inside] + Phosphate [inside] + H+ [inside] + gentamicin C2a [outside] (rxn18828, EC 3.6.3.44)
- Gentamicin C2 <=> gentamicin C2a (rxn23495, EC 5.1.99.-)